Pathway figure: Structures of PIP2 and PIP3 and interconversions by PI3-K and PTEN
Paper: Insights into the PI3-K-PKB-mTOR signalling pathway from small molecules. Richard M. Gunn, et al. J Chem Biol. 2008 Nov;1(1-4):49-62. PMC2698322, F1
Automatic matches of the figure's words to Homo sapiens gene names (unchecked): PIK3R6, PIK3CD, PIK3R3, PIK3R4, PIK3CA, PIK3CB, PIK3R5, PTEN, PIK3CG
